RHEA:10160: L-iditol 2-dehydrogenase

Enzyme classification: EC 1.1.1.14, L-iditol 2-dehydrogenase
Equation: L-iditol + NAD(+) = keto-L-sorbose + NADH + H(+)
Left side:
- L-iditol: CHEBI:18202; formula C6H14O6, charge 0; SMILES OC[C@H](O)[C@@H](O)[C@H](O)[C@@H](O)CO
- NAD(+) [NAD(1−)]: CHEBI:57540; formula C21H26N7O14P2, charge -1; SMILES NC(=O)c1ccc[n+]([C@@H]2O[C@H](COP(=O)([O-])OP(=O)([O-])OC[C@H]3O[C@@H](n4cnc5c(N)ncnc54)[C@H](O)[C@@H]3O)[C@@H](O)[C@H]2O)c1
Right side:
- keto-L-sorbose: CHEBI:13172; formula C6H12O6, charge 0; SMILES O=C(CO)[C@@H](O)[C@H](O)[C@@H](O)CO
- NADH [NADH(2−)]: CHEBI:57945; formula C21H27N7O14P2, charge -2; SMILES NC(=O)C1=CN([C@@H]2O[C@H](COP(=O)([O-])OP(=O)([O-])OC[C@H]3O[C@@H](n4cnc5c(N)ncnc54)[C@H](O)[C@@H]3O)[C@@H](O)[C@H]2O)C=CC1
- H(+) [hydron]: CHEBI:15378; formula H, charge 1; SMILES [H+]
Reaction SMILES (left to right): OC[C@H](O)[C@@H](O)[C@H](O)[C@@H](O)CO.NC(=O)C1=CC=C[N+]([C@@H]2O[C@H](COP(=O)([O-])OP(=O)([O-])OC[C@H]3O[C@@H](N4C=NC5=C4N=CN=C5N)[C@H](O)[C@@H]3O)[C@@H](O)[C@H]2O)=C1>>O=C(CO)[C@@H](O)[C@H](O)[C@@H](O)CO.NC(=O)C1=CN([C@@H]2O[C@H](COP(=O)([O-])OP(=O)([O-])OC[C@H]3O[C@@H](N4C=NC5=C4N=CN=C5N)[C@H](O)[C@@H]3O)[C@@H](O)[C@H]2O)C=CC1.[H+]
Status: approved, chemically balanced.
Gene Ontology function: GO:0003939 L-iditol 2-dehydrogenase (NAD+) activity
Cross-references: MetaCyc L-IDITOL-2-DEHYDROGENASE-RXN; KEGG R07145
Specific form of: a secondary alcohol + NAD(+) = a ketone + NADH + H(+) (RHEA:10740)

Enzymes curated in Swiss-Prot (12 proteins, 12 organisms):
- Bacillus subtilis (strain 168): gutB, Sorbitol dehydrogenase (Q06004; experimental; PMID:1460002)
- Bos taurus (Bovine): SORD, Sorbitol dehydrogenase (Q58D31; experimental; PMID:9143345)
- Ovis aries (Sheep): SORD, Sorbitol dehydrogenase (P07846; experimental; PMID:1459146)
- Bombyx mori (Silk moth): SDH, Sorbitol dehydrogenase (Q02912; by similarity)
- Cereibacter sphaeroides (Rhodobacter sphaeroides): polS, Sorbitol dehydrogenase (Q59787; physiological direction left-to-right; curator inference; PMID:7551049)
- Halalkalibacterium halodurans (strain ATCC BAA-125 / DSM 18197 / FERM 7344 / JCM 9153 / C-125) (Bacillus halodurans): gutB, Sorbitol dehydrogenase (Q9Z9U1; by similarity)
- Homo sapiens (Human): SORD, Sorbitol dehydrogenase (Q00796; by similarity)
- Macaca fascicularis (Crab-eating macaque) (Cynomolgus monkey): SORD, Sorbitol dehydrogenase (Q4R639; by similarity)
- Mus musculus (Mouse): Sord, Sorbitol dehydrogenase (Q64442; by similarity)
- Pongo abelii (Sumatran orangutan) (Pongo pygmaeus abelii): SORD, Sorbitol dehydrogenase (Q5R5F3; by similarity)
- Rattus norvegicus (Rat): Sord, Sorbitol dehydrogenase (P27867; by similarity)
- Sus scrofa (Pig): SORD, Sorbitol dehydrogenase (Q29318; by similarity)

Literature: PMID:15649778, PMID:667078, PMID:12962626, PMID:21543846, PMID:23498864, PMID:22245674
